Detoxification of reactive oxygen species pathway
Oxidative Stress in Genetic Cataract Formation. James Fielding Hejtmancik, et al. Antioxidants (Basel). 2024 Nov;13(11). PMC11591473, F4

Schematic diagram of the detoxification of reactive oxygen species pathway. Location within the cell is shown for cytoplasmic, nuclear, and peroxisomal proteins. Genes associated with age-related cataracts are shaded gray

Possible Homo sapiens genes, matched automatically to the figure's text: CCS, NOX4, SOD1, GPX2, TXN2, GSR
